L-lysine biosynthesis via DAP pathway in Neisseria meningitidis serogroup A / serotype 4A (strain DSM 15465 / Z2491)

Class: Amino-acid biosynthesis

Sub-pathway: (S)-tetrahydrodipicolinate from L-aspartate
Step 2 of 4: Aspartate-semialdehyde dehydrogenase, gene asd (NMA0351), UniProt P57008, EC 1.2.1.11
  L-aspartate 4-semialdehyde + phosphate + NADP(+) = 4-phospho-L-aspartate + NADPH + H(+) [RHEA:24284]
  Evidence for the pathway: by sequence model
Step 3 of 4: 4-hydroxy-tetrahydrodipicolinate synthase, gene dapA (NMA1124), UniProt Q9JUU9, EC 4.3.3.7
  L-aspartate 4-semialdehyde + pyruvate = (2S,4S)-4-hydroxy-2,3,4,5-tetrahydrodipicolinate + H2O + H(+) [RHEA:34171]
  Location: Cytoplasm
  Function: Catalyzes the condensation of (S)-aspartate-beta-semialdehyde [(S)-ASA] and pyruvate to 4-hydroxy-tetrahydrodipicolinate (HTPA).
  Evidence for the pathway: by sequence model
Step 4 of 4: 4-hydroxy-tetrahydrodipicolinate reductase, gene dapB (NMA0066), UniProt Q9JX48, EC 1.17.1.8
  (S)-2,3,4,5-tetrahydrodipicolinate + NAD(+) + H2O = (2S,4S)-4-hydroxy-2,3,4,5-tetrahydrodipicolinate + NADH + H(+) [RHEA:35323]
  (S)-2,3,4,5-tetrahydrodipicolinate + NADP(+) + H2O = (2S,4S)-4-hydroxy-2,3,4,5-tetrahydrodipicolinate + NADPH + H(+) [RHEA:35331]
  Location: Cytoplasm
  Function: Catalyzes the conversion of 4-hydroxy-tetrahydrodipicolinate (HTPA) to tetrahydrodipicolinate.
  Evidence for the pathway: by sequence model

Sub-pathway: LL-2,6-diaminopimelate from (S)-tetrahydrodipicolinate (succinylase route)
Step 1 of 3: 2,3,4,5-tetrahydropyridine-2,6-dicarboxylate N-succinyltransferase, gene dapD (NMA2153), UniProt Q9JSS7, EC 2.3.1.117
  (S)-2,3,4,5-tetrahydrodipicolinate + succinyl-CoA + H2O = (S)-2-succinylamino-6-oxoheptanedioate + CoA [RHEA:17325]
  Location: Cytoplasm
  Evidence for the pathway: by sequence model
Step 3 of 3: Succinyl-diaminopimelate desuccinylase, gene dapE (NMA1730), UniProt A1ISU7, EC 3.5.1.18
  N-succinyl-(2S,6S)-2,6-diaminopimelate + H2O = (2S,6S)-2,6-diaminopimelate + succinate [RHEA:22608]
  Cofactors: Zn(2+), Co(2+)
  Function: Catalyzes the hydrolysis of N-succinyl-L,L-diaminopimelic acid (SDAP), forming succinate and LL-2,6-diaminopimelate (DAP), an intermediate involved in the bacterial biosynthesis of lysine and meso-diaminopimelic acid, an essential component of bacterial cell walls.
  Evidence for the pathway: by sequence model

Sub-pathway: DL-2,6-diaminopimelate from LL-2,6-diaminopimelate
Step 1 of 1: Diaminopimelate epimerase, gene dapF (NMA0972), UniProt Q9JV69, EC 5.1.1.7
  (2S,6S)-2,6-diaminopimelate = meso-2,6-diaminopimelate [RHEA:15393]
  Location: Cytoplasm
  Function: Catalyzes the stereoinversion of LL-2,6-diaminopimelate (L,L-DAP) to meso-diaminopimelate (meso-DAP), a precursor of L-lysine and an essential component of the bacterial peptidoglycan.
  Evidence for the pathway: by sequence model

Sub-pathway: L-lysine from DL-2,6-diaminopimelate
Step 1 of 1: Diaminopimelate decarboxylase, gene lysA (NMA0468), UniProt Q9JWA6, EC 4.1.1.20
  meso-2,6-diaminopimelate + H(+) = L-lysine + CO2 [RHEA:15101]
  Cofactors: pyridoxal 5'-phosphate
  Evidence for the pathway: by sequence model
